Automatic matches of the figure's words to Homo sapiens gene names (unchecked): JAK1, EGFR, STAT3, CD274, PDCD1, MGMT
Automatic matches of the figure's words to Mus musculus gene names (unchecked): Jak1, Egfr, Stat3, Cd274, Pdcd1, Mgmt

Caption: Protein pathway diagram analyzed by the STRING web site.
Paper: Banxia xiexin decoction affects drug sensitivity in gastric cancer cells by regulating MGMT expression via IL-6/JAK/STAT3-mediated PD-L1 activity. Xuan Feng, et al. Int J Mol Med. 2021 Aug;48(2):165. PMC8262654, F1
Pathway figure: Banxia xiexin decoction affects drug sensitivity in gastric cancer cells by regulating MGMT expression via IL-6/JAK/STAT3-mediated PD-L1 activity
